Pathway figure: Regulation of the main phases of the autophagic pathway by the C2‐WW‐HECT E3s
Paper: Emerging roles of HECT‐type E3 ubiquitin ligases in autophagy regulation. Gerry Melino, et al. Mol Oncol. 2019 Oct;13(10):2033-2048. PMC6763782, Figure 3
Text mining of the figure suggests these Homo sapiens genes: WWP1, ATG7, ATG101, ULK1, ATG13, UVRAG, UBC

Caption: Regulation of the main phases of the autophagic pathway by the C2‐WW‐HECT E3s. Ubiquitin modification of substrates by the C2‐WW‐HECT E3s is mainly nondegradative and affects different steps of the autophagic process: initiation, phagophore nucleation, and autophagosome formation. NEDD4‐1 takes part in the initiation step by negatively modulating the phosphorylation levels of mTOR. In addition, NEDD4‐1 interferes with phagophore formation through K6‐ and K27‐mediated stabilization of BECLIN 1, and with autophagosomal biogenesis by interacting with LC3 and promoting K63‐conjugation of p62. NEDD4‐2 acts as an E3 for ULK1 and regulates its protein stability as an early response to nutrient deprivation. SMURF1 promotes phagophore nucleation by catalyzing K29‐ and K33‐linked UVRAG polyubiquitylation, and subsequent displacement of the inhibitory component Rubicon from the PtdIns3K complex. WWP1 negatively regulates autophagy possibly through the disposal of both LC3 and ATG7.
